L-methionine biosynthesis via de novo pathway in Shouchella clausii (Alkalihalobacillus clausii)

Class: Amino-acid biosynthesis

Sub-pathway: O-acetyl-L-homoserine from L-homoserine
Step 1 of 1: Homoserine O-acetyltransferase, gene metAA, UniProt A0A1D3PDD4, EC 2.3.1.31
  L-homoserine + acetyl-CoA = O-acetyl-L-homoserine + CoA [RHEA:13701] PMID:28581482
  Location: Cytoplasm
  Function: Transfers an acetyl group from acetyl-CoA to L-homoserine, forming acetyl-L-homoserine. In vitro, can also use propionyl-CoA as acyl donor.
  Evidence for the pathway: by sequence model
